A KEGG ortholog group

## Pathways
- Natural killer cell mediated cytotoxicity (map04650)

This ortholog is hematopoietic cell signal transducer.
KEGG ortholog K07988
Symbol: HCST, DAP10

## Genes in model organisms
- Homo sapiens (human): HCST
- Mus musculus (house mouse): Hcst
- Rattus norvegicus (rat): Hcst
- Danio rerio (zebrafish): hcst

## References
- Chang C et al. Cutting edge: KAP10, a novel transmembrane adapter protein genetically linked to DAP12 but with unique signaling properties. J Immunol 163:4651-4 (1999)
